tryptophan synthase
EC 4.2.1.20
Class: Lyases > Carbon-oxygen lyases > Hydro-lyases
Systematic name: L-serine hydro-lyase [adding 1-C-(indol-3-yl)glycerol 3-phosphate, L-tryptophan and D-glyceraldehyde-3-phosphate-forming]
Also called: L-tryptophan synthetase; indoleglycerol phosphate aldolase; tryptophan desmolase; tryptophan synthetase; L-serine hydro-lyase (adding indoleglycerol-phosphate); L-serine hydro-lyase [adding 1-C-(indol-3-yl)glycerol 3-phosphate, L-tryptophan and glyceraldehyde-3-phosphate-forming]

[Reaction]
  L-serine + 1-C-(indol-3-yl)glycerol 3-phosphate = L-tryptophan + D-glyceraldehyde 3-phosphate + H2O (overall reaction)
  (1a) 1-C-(indol-3-yl)glycerol 3-phosphate = indole + D-glyceraldehyde 3-phosphate
  (1b) L-serine + indole = L-tryptophan + H2O

[Reactions in KEGG]
  Indoleglycerol phosphate <=> Indole + D-Glyceraldehyde 3-phosphate (R02340)
  L-Serine + Indole <=> L-Tryptophan + H2O (R00674)
  L-Serine + Indoleglycerol phosphate <=> L-Tryptophan + D-Glyceraldehyde 3-phosphate + H2O (R02722)

[Substrates]
  L-serine; 1-C-(indol-3-yl)glycerol 3-phosphate; indole

[Products]
  L-tryptophan; D-glyceraldehyde 3-phosphate; H2O; indole

[Pathways]
  Glycine, serine and threonine metabolism (map00260)
  Phenylalanine, tyrosine and tryptophan biosynthesis (map00400)
  Metabolic pathways (map01100)
  Biosynthesis of secondary metabolites (map01110)

[Comment]
  A pyridoxal-phosphate protein. The alpha-subunit catalyses the conversion of 1-C-(indol-3-yl)glycerol 3-phosphate to indole and D-glyceraldehyde 3-phosphate (this reaction was included formerly under EC 4.1.2.8). The indole migrates to the beta-subunit where, in the presence of pyridoxal 5'-phosphate, it is combined with L-serine to form L-tryptophan. In some organisms this enzyme is part of a multifunctional protein that also includes one or more of the enzymes EC 2.4.2.18 (anthranilate phosphoribosyltransferase), EC 4.1.1.48 (indole-3-glycerol-phosphate synthase), EC 4.1.3.27 (anthranilate synthase) and EC 5.3.1.24 (phosphoribosylanthranilate isomerase). In thermophilic organisms, where the high temperature enhances diffusion and causes the loss of indole, a protein similar to the beta subunit can be found (EC 4.2.1.122). That enzyme cannot combine with the alpha unit of EC 4.2.1.20 to form a complex.

[Orthologs]
  tryptophan synthase beta chain (trpB, K01696): Arabidopsis TSB2, AT5G28237, TSB1; E. coli trpB
  tryptophan synthase beta chain (trpB, K06001): Arabidopsis TSBtype2
  tryptophan synthase alpha chain (trpA, K01695): Arabidopsis TSA1, AT4G02610; E. coli trpA
  tryptophan synthase (TRP, K01694): budding yeast TRP5

[History]
  EC 4.2.1.20 created 1961, modified 1976, modified 2002, modified 2011

[References]
  Crawford IP and Yanofsky C. ON THE SEPARATION OF THE TRYPTOPHAN SYNTHETASE OF ESCHERICHIA COLI INTO TWO PROTEIN COMPONENTS. Proc Natl Acad Sci U S A 44:1161-70 (1958) PMID:16590328
  Creighton TE and Yanofsky C. Chorismate to tryptophan (Escherichia coli) - anthranilate synthetase, PR transferase, PRA isomerase, InGP synthetase, tryptophan synthetase. Methods Enzymol 17A:365-380 (1970)
  Hutter R et al. Tryptophan biosynthetic genes in eukaryotic microorganisms. Annu Rev Microbiol 40:55-77 (1986) PMID:3535653
  Hyde CC et al. Three-dimensional structure of the tryptophan synthase alpha 2 beta 2 multienzyme complex from Salmonella typhimurium. J Biol Chem 263:17857-71 (1988) PMID:3053720
  Woehl E and Dunn MF. Mechanisms of monovalent cation action in enzyme catalysis: the tryptophan synthase alpha-, beta-, and alpha beta-reactions. Biochemistry 38:7131-41 (1999) PMID:10353823
